Curated chemical-gene interactions, Comparative Toxicogenomics Database
Organism: Rattus norvegicus

Interactions in context:
- [bafilomycin A1 co-treated with EGF protein] results in decreased abundance of the compound (PMID 22689575)
- Cycloheximide inhibits the reaction [[bafilomycin A1 co-treated with EGF protein] results in decreased abundance of the compound] (PMID 22689575)

Effects on cell and tissue processes:
- [colistinmethanesulfonic acid affects amino acid biosynthetic process] which results in decreased abundance of the compound, in Kidney (PMID 35189178)
- [colistinmethanesulfonic acid affects amino acid biosynthetic process] which results in decreased abundance of the compound, in Liver (PMID 35189178)
- [methylmercuric chloride affects amino acid biosynthetic process] which results in increased abundance of the compound, in Feces (PMID 31918252)
- [Benzo(a)pyrene affects amino acid metabolic process] which results in increased abundance of the compound, in Lung (PMID 36736873)
- [Carticaine affects amino acid metabolic process] which results in increased abundance of the compound, in Schwann Cells, Cell Line, Transformed (PMID 39580065)
- [Clay affects amino acid metabolic process] which results in decreased abundance of the compound, in Kidney (PMID 34517062)
- [Clay affects amino acid metabolic process] which results in increased abundance of the compound, in Serum (PMID 34517062)
- [Clay affects amino acid metabolic process] which results in increased abundance of the compound, in Liver (PMID 34517062)
- [daidzein affects amino acid metabolic process] which results in decreased abundance of the compound, in Plasma (PMID 39954026)
- [ershiwuwei shanhu affects amino acid metabolic process] which results in decreased abundance of the compound, in Liver (PMID 34517062)
- [ershiwuwei shanhu affects amino acid metabolic process] which results in decreased abundance of the compound, in Kidney (PMID 34517062)
- [Genistein affects amino acid metabolic process] which results in increased abundance of the compound, in Plasma (PMID 39954026)
- [Lidocaine affects amino acid metabolic process] which results in decreased abundance of the compound, in Schwann Cells, Cell Line, Transformed (PMID 39580065)
- [[Polychlorinated Biphenyls results in increased abundance of [Polychlorinated Biphenyls co-treated with Chlorodiphenyl (54% Chlorine)]] which affects amino acid metabolic process] which results in increased abundance of the compound, in Plasma (PMID 34994547)
- [[Dietary Sucrose co-treated with lard] affects metabolic process] which results in increased abundance of the compound, in Serum (PMID 32581811)
- nuciferine inhibits the reaction [[[Dietary Sucrose co-treated with lard] affects metabolic process] which results in increased abundance of the compound], in Serum (PMID 32581811)
- [Triclosan affects metabolic process] which results in increased abundance of the compound, in Cecum (PMID 38052405)
- [Cisplatin affects regulation of metabolic process] which results in decreased abundance of the compound, in Kidney (PMID 31926187)
- [Cisplatin affects regulation of metabolic process] which results in increased abundance of the compound, in Urine (PMID 31926187)

Compound: Isoleucine (MeSH D007532)
